TFE3 (Homo sapiens): relations recorded in PhosphoSitePlus

TFE3 has its phosphorylation controlled by CDK4 [PMID 27251275, 32662822]; CDK6 [PMID 27251275, 32662822].